10-deoxymethynolide desosaminyltransferase
EC 2.4.1.277
Class: Transferases > Glycosyltransferases > Hexosyltransferases
Systematic name: dTDP-3-dimethylamino-3,4,6-trideoxy-alpha-D-glucopyranose:10-deoxymethynolide 3-dimethylamino-4,6-dideoxy-alpha-D-glucosyltransferase
Also called: glycosyltransferase DesVII; DesVII

[Reaction]
  dTDP-3-dimethylamino-3,4,6-trideoxy-alpha-D-glucopyranose + 10-deoxymethynolide = dTDP + 10-deoxymethymycin

[Reactions in KEGG]
  Narbonolide + dTDP-D-desosamine <=> Narbomycin + dTDP (R06461)
  10-Deoxymethynolide + dTDP-D-desosamine <=> 10-Deoxymethymycin + dTDP (R06460)

[Substrates]
  dTDP-3-dimethylamino-3,4,6-trideoxy-alpha-D-glucopyranose; 10-deoxymethynolide

[Products]
  dTDP; 10-deoxymethymycin

[Pathways]
  Biosynthesis of 12-, 14- and 16-membered macrolides (map00522)
  Metabolic pathways (map01100)
  Biosynthesis of secondary metabolites (map01110)

[Comment]
  DesVII is the glycosyltransferase responsible for the attachment of dTDP-D-desosamine to 10-deoxymethynolide or narbonolide during the biosynthesis of methymycin, neomethymycin, narbomycin, and pikromycin in the bacterium Streptomyces venezuelae. Activity requires an additional protein partner, DesVIII.

[Orthologs]
  narbonolide/10-deoxymethynolide desosaminyltransferase (desVII, K16004)

[History]
  EC 2.4.1.277 created 2011, modified 2014

[References]
  Borisova SA and Liu HW. Characterization of glycosyltransferase DesVII and its auxiliary partner protein DesVIII in the methymycin/picromycin biosynthetic pathway. Biochemistry 49:8071-84 (2010) PMID:20695498
  Borisova SA et al. Glycosylation of acyclic and cyclic aglycone substrates by macrolide glycosyltransferase DesVII/DesVIII: analysis and implications. Chembiochem 9:1554-8 (2008) PMID:18548476
  Hong JS et al. Functional analysis of desVIII homologues involved in glycosylation of macrolide antibiotics by interspecies complementation. Gene 386:123-30 (2007) PMID:17049185
